Relations of Homo sapiens PPCS in Recon X, through Pathway Commons
The pairs below are inferred automatically from reactions and complexes. Any citations are for those, not for the pair itself.

PPCS catalyses a step that follows the step catalysed by ABCA1 [PMID 14770309, 14770310]; AMT [PMID 6137189]; ANPEP [PMID 12675513]; ATG9B [PMID 18042542]; CTH [PMID 10212249, 10727430, 11923312, 12906824, 15189131, 19261609]; GOT1 [PMID 7113743, 15189131]; HACD1 [PMID 8602861, 8661012, 10395894, 10721716, 15489334]; HACD2 [PMID 8602861, 8661012, 10395894, 10721716, 15489334]; LAP3 [PMID 12675513]; NOS3 [PMID 18042542]; PANK1 [PMID 11479594, 11923312, 12095677, 12554685, 12906824, 14523052 and 7 more]; PANK2 [PMID 11479594, 11923312, 12095677, 12554685, 12906824, 14523052 and 6 more]; PANK3 [PMID 11479594, 11923312, 12095677, 12554685, 12906824, 14523052 and 7 more]; PANK4 [PMID 11923312]; SLC1A4 [PMID 11923312, 14530974]; SLC1A5 [PMID 14530974]; SLC38A5 [PMID 12845534, 18195088]; SLC3A2 [PMID 200, 10574970, 10734121, 10863037, 11417227, 11923312 and 4 more]; SLC43A2 [PMID 14624363, 15659399]; SLC6A14 [PMID 11133652, 12719981, 18195088]; SLC7A10 [PMID 10734121, 10863037, 14770310]; SLC7A5 [PMID 14770309, 14770310]; SLC7A6 [PMID 14770309, 14770310]; SLC7A8 [PMID 200, 10574970, 10734121, 10863037, 14770310, 18195088].
PPCS catalyses a step that precedes the step catalysed by AACS [PMID 12623130]; ACAA1 [PMID 1550553, 1651711, 1679347, 7150615, 8188243, 8687463 and 8 more]; ACAA2 [PMID 10625688, 13630913, 15105273, 15659606, 16040613]; ACSL1 [PMID 15292367]; ACSL3 [PMID 15292367]; ACSL4 [PMID 15292367]; AK1 [PMID 11923312]; AK5 [PMID 9434148, 10215863, 11923312]; AK7 [PMID 11923312]; ALDH1A3 [PMID 11579996, 11946484]; ALDH3A1 [PMID 11579996, 11946484]; ALDH3B1 [PMID 11579996, 11946484]; ALDH3B2 [PMID 11579996, 11946484]; AMPD1 [PMID 1400401, 1429593, 2345176, 9857047, 11923312, 12906824]; AMPD2 [PMID 1400401, 1429593, 2345176, 7646062, 9857047, 11923312 and 2 more]; AMPD3 [PMID 1400401, 1429593, 2345176, 9857047, 11923312, 12906824]; BAAT [PMID 11980911]; FASN [PMID 9759482, 14598172, 18406340]; GPD2 [PMID 1924964, 2009071, 2884217, 7341659, 10843999]; HADHB [PMID 10625688, 13630913, 15105273, 15659606, 16040613]; LEFTY1 [PMID 438652, 6173037, 10749848, 10884298, 15026425]; MYO5B [PMID 10625688, 13630913, 15105273, 15659606, 16040613]; NT5C2 [PMID 11133996, 11923312]; OXSM [PMID 9759482, 14598172, 18406340]; PPCDC [PMID 11923312, 12906824, 15581364].
PPCS catalyses a step that precedes the step catalysed by PRPS1; PRPS2; PYCR1 [PMID 438652, 6173037, 10749848, 10884298, 15026425]; PYCR2 [PMID 438652, 6173037, 10749848, 10884298, 15026425]; PYCR3 [PMID 438652, 6173037, 10749848, 10884298, 15026425]; SLC27A2.
PPCS controls consumption of (R)-4'-phosphonatopantothenate(3-) [PMID 11923312, 12906824]; (S)-3-hydroxypalmitoyl-CoA [PMID 1550553, 1651711, 7150615, 8188243, 8687463, 9553139 and 2 more]; L-cysteine.
PPCS controls production of 3-oxopalmitoyl-CoA(4-) [PMID 1550553, 1651711, 7150615, 8188243, 8687463, 9553139 and 2 more]; N-[(R)-4-phosphonatopantothenoyl]-L-cysteinate(3-) [PMID 11923312, 12906824]; adenosine 5'-monophosphate.